50S ribosomal protein L20 (rplT, PA2741)

Organism: Pseudomonas aeruginosa PAO1
Location: Outer Membrane Vesicle
General function: cellular protein metabolic process, translation
Specific function: rRNA binding, structural constituent of ribosome